Mutation-activated MET to RAS-ERK signaling pathway
KEGG network element N00005, Homo sapiens
Type: Variant

[Definition]
MET* -> GRB2 -> SOS -> RAS -> RAF -> MEK -> ERK -> CCND1

[Steps]
Step 1: MET* activates GRB2.
Step 2: GRB2 activates SOS (SOS1, SOS2).
Step 3: SOS activates RAS (HRAS, KRAS, NRAS).
Step 4: RAS activates RAF (ARAF, BRAF, RAF1).
Step 5: RAF activates MEK (MAP2K1, MAP2K2).
Step 6: MEK activates ERK (MAPK1, MAPK3).
Step 7: ERK activates CCND1.

[Variants]
- 4233v1 (MET*)  MET kinase domain mutation

[Genes]
- MET; MET proto-oncogene, receptor tyrosine kinase (GeneID 4233)
- GRB2; growth factor receptor bound protein 2 (GeneID 2885)
- SOS1; SOS Ras/Rac guanine nucleotide exchange factor 1 (GeneID 6654)
- SOS2; SOS Ras/Rho guanine nucleotide exchange factor 2 (GeneID 6655)
- HRAS; HRas proto-oncogene, GTPase (GeneID 3265)
- KRAS; KRAS proto-oncogene, GTPase (GeneID 3845)
- NRAS; NRAS proto-oncogene, GTPase (GeneID 4893)
- ARAF; A-Raf proto-oncogene, serine/threonine kinase (GeneID 369)
- BRAF; B-Raf proto-oncogene, serine/threonine kinase (GeneID 673)
- RAF1; Raf-1 proto-oncogene, serine/threonine kinase (GeneID 5894)
- MAP2K1; mitogen-activated protein kinase kinase 1 (GeneID 5604)
- MAP2K2; mitogen-activated protein kinase kinase 2 (GeneID 5605)
- MAPK1; mitogen-activated protein kinase 1 (GeneID 5594)
- MAPK3; mitogen-activated protein kinase 3 (GeneID 5595)
- CCND1; cyclin D1 (GeneID 595)

[Network maps]
- Hepatocellular carcinoma (nt06263)
- Renal cell carcinoma (nt06264)
- ERK signaling (cancer) (nt06210)

[Pathways]
- Hepatocellular carcinoma (hsa05225)
- Renal cell carcinoma (hsa05211)

[Diseases]
- Hepatocellular carcinoma (H00048)
- Renal cell carcinoma (H00021)

[References]
- Birchmeier C et al. Met, metastasis, motility and more. Nat Rev Mol Cell Biol 4:915-25 (2003) doi:10.1038/nrm1261
- Breuhahn K et al. Dysregulation of growth factor signaling in human hepatocellular carcinoma. Oncogene 25:3787-800 (2006) doi:10.1038/sj.onc.1209556
- Park WS et al. Somatic mutations in the kinase domain of the Met/hepatocyte growth factor receptor gene in childhood hepatocellular carcinomas. Cancer Res 59:307-10 (1999) PMID:9927037
